mel-3 (WB:WBGene00003189)
GO-CAM causal activity model. Organism: Caenorhabditis elegans.

Annotated activities:
- WBGene00003189 acts causally upstream of or within embryo development ending in birth or egg hatching [mutant phenotype: PMID 3224814]